Pathway: tetrahydrofolate interconversion
Organism: Rickettsia rickettsii (strain Sheila Smith)

Class: One-carbon metabolism

Member: Bifunctional protein FolD, gene folD (A1G_03600), UniProt A8GS71, EC 1.5.1.5, 3.5.4.9
  (6R)-5,10-methylene-5,6,7,8-tetrahydrofolate + NADP(+) = (6R)-5,10-methenyltetrahydrofolate + NADPH [RHEA:22812]
  (6R)-5,10-methenyltetrahydrofolate + H2O = (6R)-10-formyltetrahydrofolate + H(+) [RHEA:23700]
  Evidence for the pathway: by sequence model
Member: Serine hydroxymethyltransferase, gene glyA (A1G_06305), UniProt A8GTI9, EC 2.1.2.1
  (6R)-5,10-methylene-5,6,7,8-tetrahydrofolate + glycine + H2O = (6S)-5,6,7,8-tetrahydrofolate + L-serine [RHEA:15481]
  Cofactors: pyridoxal 5'-phosphate
  Location: Cytoplasm
  Evidence for the pathway: by sequence model
